MNXR184976: reaction in the MetaNetX namespace

Reaction: nonaketamide tricyclic intermediate-[OxyC acyl-carrier protein] (MNXM165020) = ACP (MNXM740696) + Pretetramid (MNXM78035)
Not balanced or not checked.

The same reaction in each source database:
- ModelSEED rxn43115: OxyC-tricyclic = H+ + ACP + Pretetramid
